Selenomethionine
Danio rerio, Comparative Toxicogenomics Database, MeSH D012645

Selenomethionine results in decreased expression of mRNA:
- hadh, mat1a, ptpn1, srebf1 (PMID 23399444)
- gstp1.2, mmp2, selenop (PMID 28962524)

Selenomethionine results in increased expression of mRNA:
- cs (PMID 23399444)

Effects on cell and tissue processes:
- [Selenomethionine affects embryo development] which affects cranial skeletal system development, in Embryo, Nonmammalian, Skeleton (PMID 31470549)
- Selenomethionine affects embryo development, in Embryo, Nonmammalian (PMID 31470549)
- [Selenomethionine affects embryo development] which affects fin development, in Embryo, Nonmammalian, Animal Fins (PMID 31470549)
- [Selenomethionine affects embryo development] which affects skeletal system development, in Embryo, Nonmammalian, Skeleton (PMID 31470549)
- 2-tert-butylhydroquinone promotes the reaction [Selenomethionine affects hatching], in Embryo, Nonmammalian (PMID 31470549)
- Selenomethionine affects hatching, in Embryo, Nonmammalian (PMID 31470549)
- Selenomethionine affects negative regulation of heart rate, in Heart Ventricles (PMID 28962524)
